Kinase: MAP4K1 (mitogen-activated protein kinase kinase kinase kinase 1)
Organism: Homo sapiens
Source: PhosphoSitePlus kinase-substrate dataset
Notation: residue and position, then seven residues on each side, with modifiable residues in lower case

Substrates (5):
- CARD11 (caspase recruitment domain family member 11): S558 MQPPRsRssIMsITA (in vitro); S556 tKMQPPRsRssIMsI (in vitro)
- LCP2 (lymphocyte cytosolic protein 2): S376 SSFPQsAsLPPYFSQ (in vivo and in vitro)
- MAP3K11 (mitogen-activated protein kinase kinase kinase 11): S281 WHKtTQMsAAGTYAW in PK_Tyr_Ser-Thr (in vitro)
- MAP4K1 (mitogen-activated protein kinase kinase kinase kinase 1): T165 ISAQIGAtLARRLsF in Pkinase (in vitro)
- PSMD2 (proteasome 26S subunit ubiquitin receptor, non-ATPase 2): S361 ENNrFGGsGsQVDsA (in vitro)
